USP9X (ubiquitin specific peptidase 9 X-linked)
Homo sapiens, PhosphoSitePlus regulatory sites

Protein type: DEUBIQUITINASE; EC 3.4.19.12; Protease; Ubiquitin conjugating system; Ubiquitin-specific protease
UniProt: Q93008

Modified sites with a known effect (1):
- S2547 phosphorylation: YEGSEEVsPPQTKDQ | function: molecular association, regulation; enzymatic activity, induced | protein binding: WIT1 (induced) | PMID 32152317
